Vitamin D3 Drug Metabolism Pathway (PW146978)

Organism: Homo sapiens
Category: Metabolic

Compounds and other labels in the diagram:
Vitamin D3